Reaction: L-dehydroascorbic acid (MNXM1108062) + H(+) (MNXM1) + 2 Ferrocytochrome c (MNXM731957) = L-ascorbate (MNXM727871) + 2 Ferricytochrome c (MNXM731952)
Mass and charge balanced.
Compounds:
- L-dehydroascorbic acid (MNXM1108062; chebi:27956), C6H6O6, charge 0, SMILES O=C1O[C@H]([C@@H](O)CO)C(=O)C1=O
- H(+) (MNXM1; mnx:PROTON), H, charge 1, SMILES [H+]
- Ferrocytochrome c (MNXM731957; keggC:C00126), C42H44FeN8O8S2*4, charge 0, SMILES [*]NC(=O)[C@H](CSC(C)C1=C(C)/C2=C/C3=C(C(C)SC[C@H](NC([*])=O)C(=O)N[*])C(C)=C4/C=C5\N=C(/C=C6C(/CCC(=O)O)=C(C)/C(=C/C1=N2)N/6[Fe]N43)C(CCC(=O)O)=C5C)NC([*])=O
- L-ascorbate (MNXM727871; chebi:38290), C6H7O6, charge -1, SMILES O=C1O[C@H]([C@@H](O)CO)C([O-])=C1O
- Ferricytochrome c (MNXM731952; keggC:C00125), C42H44FeN8O8S2*4, charge 1, SMILES [*]NC(=O)[C@H](CSC(C)C1=C(C)/C2=C/C3=C(C(C)SC[C@H](NC([*])=O)C(=O)N[*])C(C)=C4/C=C5\N=C(/C=C6C(/CCC(=O)O)=C(C)/C(=C/C1=N2)N/6[Fe+]N43)C(CCC(=O)O)=C5C)NC([*])=O

The same reaction in each source database:
- KEGG: Ascorbate + 2 Ferricytochrome c <=> Dehydroascorbate + 2 Ferrocytochrome c + 2 H+

Names: L-galactonolactone dehydrogenase
EC numbers: 1.3.2.3 (L-galactonolactone dehydrogenase)
Source identifiers: KEGG R07679
MetaNetX MNXR152478
